Phospholipid metabolism in Thermodesulfovibrio yellowstonii (strain ATCC 51303 / DSM 11347 / YP87)

Class: Lipid metabolism

Member: Phosphate acyltransferase, gene plsX (THEYE_A1478), UniProt B5YG77, EC 2.3.1.274
  a fatty acyl-[ACP] + phosphate = an acyl phosphate + holo-[ACP] [RHEA:42292]
  Location: Cytoplasm
  Function: Catalyzes the reversible formation of acyl-phosphate (acyl-PO(4)) from acyl-[acyl-carrier-protein] (acyl-ACP). This enzyme utilizes acyl-ACP as fatty acyl donor, but not acyl-CoA.
  Evidence for the pathway: by sequence model
